isotrichotriol (cpd33678) in ModelSEED biochemistry

formula C15H24O4, charge 0, mass 268.352; SMILES CC1=CC(O)[C@@](C)([C@@]2(C)CC(O)C(O)C23CO3)CC1; InChIKey WGOGDSNCSQGSSF-ZLMXSUKOSA-N

MetaCyc CPD-18384

Formed in:
- O2 + Reduced flavin + isotrichodiol <=> H2O + H+ + Flavin + isotrichotriol (rxn46306)
- trichotriol => H2O + isotrichotriol (rxn48482)